Acaca, acetyl-CoA carboxylase alpha (Rattus norvegicus)

Lipid-related gene in the LIPID MAPS Proteome Database (LMP012678). Gene ID 60581. UniProt P11497.

Synonyms: ACC1; Acac;
Map Location: 10q26
EC Number: 6.4.1.2
Summary: catalyzes the rate-limiting carboxylation of acetyl CoA to malonyl CoA during long-chain fatty acid synthesis [RGD, Feb 2006]
Catalytic Activity: ATP + acetyl-CoA + HCO(3)(-) = ADP + phosphate + malonyl-CoA.
Catalytic Activity: ATP + biotin-[carboxyl-carrier-protein] + CO(2) = ADP + phosphate + carboxy-biotin-[carboxyl-carrier- protein].
Cofactor: Name=Mn(2+); Xref=ChEBI:CHEBI:29035; Evidence= ; Note=Binds 2 manganese ions per subunit. ;
Cofactor: Name=biotin; Xref=ChEBI:CHEBI:57586; Note=Biotin.;
Enzyme Regulation: Activity is increased by oligomerization. Citrate and MID1IP1 promote oligomerization (By similarity). Activity is increased by phosphorylation
Function: Catalyzes the rate-limiting reaction in the biogenesis of long-chain fatty acids. Carries out three functions: biotin carboxyl carrier protein, biotin carboxylase and carboxyltransferase.
Pathway: Lipid metabolism; malonyl-CoA biosynthesis; malonyl-CoA from acetyl-CoA: step 1/1.
Ptm: Phosphorylation at Ser-79 by AMPK inactivates enzyme activity. Phosphorylated in vitro at Ser-1200 and Ser-1215 by AMPK; the relevance of phosphorylation of these sites in vivo is however unclear. {ECO:0000269 PubMed:1346520, ECO:0000269 PubMed:1974251, ECO:0000269 PubMed:2900138, ECO:0000269 PubMed:9029219}.
Ptm: Phosphorylation on Ser-1262 is required for interaction with BRCA1
Ptm: The N-terminus is blocked.
Similarity: Contains 1 ATP-grasp domain. {ECO:0000255 PROSITE- ProRule:PRU00409}.
Similarity: Contains 1 biotin carboxylation domain
Similarity: Contains 1 biotinyl-binding domain
Similarity: Contains 1 carboxyltransferase domain
Subcellular Location: Cytoplasm.
Subunit: Monomer, homodimer, and homotetramer. Can form filamentous polymers. Interacts in its inactive phosphorylated form with the BRCT domains of BRCA1 which prevents ACACA dephosphorylation and inhibits lipid synthesis. Interacts with MID1IP1; interaction with MID1IP1 promotes oligomerization and increases its activity (By similarity)
KEGG pathways: AMPK signaling pathway; Fatty acid biosynthesis; Fatty acid biosynthesis, initiation; Fatty acid metabolism; Insulin signaling pathway; Metabolic pathways; Propanoate metabolism; Pyruvate metabolism
GO function: ATP binding (IDA); acetyl-CoA carboxylase activity (IDA); biotin binding (IMP); biotin carboxylase activity (IEA); kinase binding (IPI); metal ion binding (IEA)
GO process: acetyl-CoA metabolic process (IDA); fatty acid biosynthetic process (IDA); malonyl-CoA biosynthetic process (IEA); protein homotetramerization (ISS); response to drug (IEP); response to organic cyclic compound (IMP)
GO component: cytosol (ISS)
Domains: ATP-grasp fold; ATP-grasp fold, subdomain 1; ATP-grasp fold, subdomain 2; Acetyl-CoA carboxylase, central domain; Acetyl-coenzyme A carboxyltransferase, C-terminal; Acetyl-coenzyme A carboxyltransferase, N-terminal; Biotin carboxylase, C-terminal; Biotin carboxylation domain; Biotin-binding site; Biotin/lipoyl attachment; Carbamoyl-phosphate synthase, large subunit, N-terminal; Carbamoyl-phosphate synthetase large subunit-like, ATP-binding domain; Carboxyl transferase; ClpP/crotonase-like domain; Pre-ATP-grasp domain; Rudiment single hybrid motif; Single hybrid motif